Transcription factor: BRCA1 (BRCA1 DNA repair associated)
Species: Homo sapiens
Database: OmniPath curated transcription factor targets

Targets, with the resources that list them (275):
- IGF1R: CollecTRI, TRRUST; PMID 11001824, 19223505
- LUC7L2: ENCODE-proximal
- THAP1: ENCODE-proximal
- ZBED11: ENCODE-proximal
- SIRT1: CollecTRI, TRRUST; PMID 18851829, 20160719, 21407215, 9000507
- MDC1: CollecTRI, TRRUST; PMID 22942284
- SLC4A8: ENCODE-distal
- PSMD5: ENCODE-proximal
- AREG: CollecTRI, TRRUST; PMID 20103632
- SLC15A4: ENCODE-proximal
- S100A2: CollecTRI, NTNU.Curated, TRRUST; PMID 24556685
- STYXL1: ENCODE-proximal
- MBTPS1: ENCODE-proximal
- CYP19A1: CollecTRI, HTRI, HTRIdb, NTNU.Curated, TRRUST; PMID 16940443, 19445691, 21087664, 22787115
- UBASH3A: ENCODE-distal
- DNAJC30: ENCODE-distal
- SEC62: ENCODE-proximal
- TTC32: ENCODE-proximal
- NOP14: ENCODE-proximal
- CASR: CollecTRI, TRRUST; PMID 21296416
- UBE2D3: ENCODE-proximal
- PPP4R3B: ENCODE-proximal
- POLR1C: ENCODE-proximal
- MAP2K2: ENCODE-proximal
- RPL23A: ENCODE-proximal
- CHAF1A: ENCODE-proximal
- DDIT3: CollecTRI, TRRUST; PMID 21700680
- LSM3: ENCODE-proximal
- COQ9: ENCODE-proximal
- NKTR: ENCODE-proximal
- IRF8: ENCODE-distal
- BTBD10: ENCODE-proximal
- HSPA4: ENCODE-proximal
- TMEM79: ENCODE-proximal
- SRSF10: ENCODE-proximal
- RPL7A: ENCODE-proximal
- SUPT5H: ENCODE-proximal
- METTL16: ENCODE-proximal
- PTPN4: ENCODE-proximal
- IFNA13 (interferon alpha 13): CollecTRI, TRRUST; PMID 17374731
- CYP1A1: CollecTRI, HTRI, HTRIdb, TRRUST; PMID 16567799
- MRPL57: ENCODE-proximal
- CEP350: ENCODE-proximal
- RPS19: ENCODE-proximal
- TMEM255B: ENCODE-distal
- PNN: ENCODE-proximal
- ASPM: CollecTRI, TRRUST; PMID 16123590
- MAD2L1: CollecTRI, TRRUST; PMID 15563594
- BACH1: CollecTRI, TRRUST; PMID 14576433
- IREB2: ENCODE-proximal
- MAPK14: ENCODE-proximal
- ATPSCKMT: ENCODE-proximal
- NAA38 (N-alpha-acetyltransferase 38, NatC auxiliary subunit): ENCODE-proximal
- THADA: ENCODE-proximal
- SLC39A5: ENCODE-distal
- MAD1L1: ENCODE-proximal
- DCTN2: ENCODE-proximal
- RPL26: ENCODE-proximal
- GPATCH3: ENCODE-proximal
- PTRH2: ENCODE-proximal
- RPL12: ENCODE-proximal
- TNFRSF9: ENCODE-distal
- ESR1: CollecTRI, NTNU.Curated, TRRUST; PMID 18000219, 20060929
- RPS2: ENCODE-proximal
- SLC39A7: ENCODE-proximal
- ERCC6L2: ENCODE-proximal
- PLCG2: ENCODE-distal
- KRT13: ENCODE-distal
- ANKRD13C: ENCODE-proximal
- INTS13: ENCODE-proximal
- E2F6 (E2F transcription factor 6): CollecTRI, TRRUST; PMID 17096023
- CYB5D1: ENCODE-proximal
- RELCH (RAB11 binding and LisH domain, coiled-coil and HEAT repeat containing): ENCODE-proximal
- NSUN3: ENCODE-proximal
- CEACAM1: ENCODE-distal
- JAK2 (Janus kinase 2): CollecTRI, TRRUST; PMID 11163768
- DBR1: ENCODE-proximal
- MDM2: CollecTRI, TRRUST; PMID 11256609
- HMSD: ENCODE-distal
- LAMP1: ENCODE-proximal
- ECHS1 (enoyl-CoA hydratase, short chain 1): ENCODE-proximal
- COX11: ENCODE-proximal
- CCT5: ENCODE-proximal
- PAXBP1: ENCODE-proximal
- LRRC28: ENCODE-proximal
- ASXL1: ENCODE-proximal
- GADD45A: CollecTRI, TRRUST; PMID 10962562, 11777930, 12647291, 17428466, 18025037, 18350249
- DCAF6: ENCODE-proximal
- CDC20: ENCODE-proximal
- GPBP1: ENCODE-proximal
- PPP2CA: ENCODE-distal
- KRT17: CollecTRI, TRRUST; PMID 19882246
- PPP1R15A: ENCODE-proximal
- KRT5 (keratin 5): CollecTRI, TRRUST; PMID 16241993, 19882246
- WDR77 (WD repeat domain 77): ENCODE-proximal
- PFKFB2: ENCODE-proximal
- DRC4 (dynein regulatory complex subunit 4): ENCODE-proximal
- CDKN1A: CollecTRI, TRRUST; PMID 10196224, 11394910, 12647291, 16735508, 18025037, 21245169, 9926942
- C6orf89: ENCODE-proximal
- EFHC1: ENCODE-proximal
- TMEM183A: ENCODE-proximal
- RPS6: ENCODE-proximal
- STAR: ENCODE-distal
- BKGD: ENCODE-proximal
- EGR1: CollecTRI, TRRUST; PMID 20103632
- ANKRD13C-DT: ENCODE-proximal
- DDB2: CollecTRI, TRRUST; PMID 12170778
- NCAPG: ENCODE-proximal
- FST: CollecTRI, TRRUST; PMID 22685544
- ATM: CollecTRI, SIGNOR, TRRUST; PMID 22832221
- CDK12: ENCODE-proximal
- HERC1: ENCODE-proximal
- LRSAM1: ENCODE-proximal
- COPB2: ENCODE-proximal
- QRICH1: ENCODE-proximal
- POLR2E: ENCODE-proximal
- NCOA4: ENCODE-proximal
- HNRNPH3: ENCODE-proximal
- STRIP1: ENCODE-proximal
- FOXC2: CollecTRI, SIGNOR, TRRUST; PMID 22120723
- RPL27A: ENCODE-proximal
- UHRF2: ENCODE-proximal
- BCL2: ENCODE-distal
- EP300: CollecTRI, TRRUST; PMID 11405179, 11782371
- YOD1 (YOD1 deubiquitinase): ENCODE-proximal
- CYP1B1: CollecTRI, HTRI, HTRIdb, TRRUST; PMID 16567799
- YIPF3: ENCODE-proximal
- AKAP11: ENCODE-proximal
- TAF1D: ENCODE-proximal
- HMGA2 (high mobility group AT-hook 2): CollecTRI, TRRUST; PMID 20007691
- RPL17: ENCODE-proximal
- TRAPPC2: ENCODE-proximal
- GP1BA: ENCODE-proximal
- VDAC3: ENCODE-proximal
- HIF1A: CollecTRI, TRRUST; PMID 16543242
- COASY: ENCODE-proximal
- ZNF346: ENCODE-proximal
- SMG5: ENCODE-proximal
- SERPINB10: ENCODE-distal
- RFC5: ENCODE-proximal
- MMS22L: ENCODE-proximal
- CCL22: ENCODE-distal
- CCNC: ENCODE-proximal
- ATF2: ENCODE-proximal
- MPC2: ENCODE-proximal
- STAT2: CollecTRI, TRRUST; PMID 17374731
- CCND1: CollecTRI, TRRUST; PMID 12032322
- ZNF286A: ENCODE-proximal
- MDH2: ENCODE-proximal
- FSIP1: ENCODE-proximal
- EGFR: CollecTRI, TRRUST; PMID 21396117
- NOL9: ENCODE-proximal
- FGFR1OP2: ENCODE-proximal
- USP20: ENCODE-distal
- EIF5: ENCODE-proximal
- PRH2: ENCODE-proximal
- MED22: ENCODE-proximal
- TMCO1: ENCODE-proximal
- DCAF16 (DDB1 and CUL4 associated factor 16): ENCODE-proximal
- EBI3 (Epstein-Barr virus induced 3): ENCODE-distal
- CTSD: CollecTRI, SIGNOR, TRRUST; PMID 11244506
- VEGFA: CollecTRI, TRRUST; PMID 16543242
- SF1: ENCODE-proximal
- NDUFA7: ENCODE-proximal
- CDC5L (cell division cycle 5 like): ENCODE-proximal
- DSCR4: ENCODE-distal
- IGF1: CollecTRI, TRRUST; PMID 18045956
- VMP1: ENCODE-proximal
- TP63: CollecTRI, TRRUST; PMID 16241993
- RNASEL: CollecTRI, SIGNOR, TRRUST; PMID 15940267
- SLC25A11: ENCODE-proximal
- KRT31 (keratin 31): ENCODE-distal
- GSDMA: ENCODE-distal
- KHSRP: CollecTRI, TRRUST; PMID 21099359
- COX7B: ENCODE-proximal
- TFF1 (trefoil factor 1): CollecTRI, SIGNOR, TRRUST; PMID 11244506
- FANK1: ENCODE-proximal
- SPDL1 (spindle apparatus coiled-coil protein 1): ENCODE-proximal
- HSPA5: CollecTRI, SIGNOR, TRRUST; PMID 18776923
- KRT14: ENCODE-distal
- MICOS10: ENCODE-proximal
- HASPIN: ENCODE-proximal
- TMEM18 (transmembrane protein 18): ENCODE-proximal
- STXBP4: ENCODE-proximal
- PURA: ENCODE-proximal
- MARCHF7: ENCODE-proximal
- STAT1: CollecTRI, TRRUST; PMID 17374731
- ARF3: ENCODE-proximal
- ANKRD30BL: ENCODE-proximal
- FUBP1: ENCODE-proximal
- NPTN: ENCODE-proximal
- XPC: CollecTRI, ENCODE-proximal, TRRUST; PMID 12647291
- RBM39: ENCODE-proximal
- PIGN: ENCODE-proximal
- KRT15: ENCODE-distal
- ERBB3: ENCODE-distal
- EHD1: ENCODE-proximal
- PMF1: ENCODE-proximal
- MED1: ENCODE-proximal
- CDKN1B: CollecTRI, NTNU.Curated, SIGNOR, TRRUST; PMID 16331276, 18025037
- ANKFY1: ENCODE-proximal
- PUF60: ENCODE-proximal
- BRCA2: CollecTRI, TRRUST; PMID 11405179
- SCN8A: ENCODE-distal
- SKA3: ENCODE-proximal
- FNBP1: ENCODE-distal
- EDRF1: ENCODE-proximal
- FOS: CollecTRI, TRRUST; PMID 11313879
- TMEM183BP: ENCODE-proximal
- MYO16: ENCODE-distal
- TUBGCP5: ENCODE-proximal
- ZFC3H1 (zinc finger C3H1-type containing): ENCODE-proximal
- CCNT1: ENCODE-proximal
- FOXC1: CollecTRI, NTNU.Curated, TRRUST; PMID 22120723
- DHFR2 (dihydrofolate reductase 2): ENCODE-proximal
- MATR3: ENCODE-proximal
- KRT18: CollecTRI, TRRUST; PMID 15831101
- NUDT2: ENCODE-proximal
- ATF7: ENCODE-proximal
- IMP3: ENCODE-proximal
- PFN1: ENCODE-proximal
- MYC: CollecTRI, TRRUST; PMID 12032322, 12646176
- NAA35: ENCODE-proximal
- ZZZ3: ENCODE-proximal
- LIN7C: ENCODE-proximal
- RXRB: ENCODE-proximal
- DYNC1H1 (dynein cytoplasmic 1 heavy chain 1): ENCODE-distal
- MEIOB (meiosis specific with OB-fold): ENCODE-distal
- EPCIP-AS1: ENCODE-proximal
- IRF7: CollecTRI, TRRUST; PMID 17374731
- GRK4 (G protein-coupled receptor kinase 4): ENCODE-proximal
- PRDX1: ENCODE-proximal
- BANP: ENCODE-proximal
- CCNB1: CollecTRI, TRRUST; PMID 12647291
- JAK1: CollecTRI, TRRUST; PMID 11163768
- ERCC6L2-AS1: ENCODE-proximal
- CREBZF: ENCODE-proximal
- TMEM209: ENCODE-proximal
- RNF167: ENCODE-proximal
- DSCR8 (Down syndrome critical region 8): ENCODE-distal
- WDR73 (WD repeat domain 73): ENCODE-proximal
- CFAP70: ENCODE-proximal
- GOLM2: ENCODE-proximal
- TIPIN: ENCODE-proximal
- EIF4A3: ENCODE-proximal
- OFD1: ENCODE-proximal
- RPS11: ENCODE-proximal
- GRWD1: ENCODE-proximal
- RPL10A: ENCODE-proximal
- ETFB: ENCODE-distal
- IRF9: CollecTRI, TRRUST; PMID 12212615
- POLDIP3: ENCODE-proximal
- HNRNPA2B1: CollecTRI, TRRUST; PMID 21099359
- CIAPIN1: ENCODE-proximal
- PPCDC (phosphopantothenoylcysteine decarboxylase): ENCODE-proximal
- CXCL1 (C-X-C motif chemokine ligand 1): CollecTRI, TRRUST; PMID 22120723
- SCAMP5: ENCODE-proximal
- DNAJC27: ENCODE-proximal
- CCT8: ENCODE-proximal
- RPS28: ENCODE-proximal
- DENR: ENCODE-proximal
- ATP5PB: ENCODE-proximal
- PRR4: ENCODE-proximal
- RBM15: ENCODE-proximal
- THAP2: ENCODE-proximal
- NOL11: ENCODE-proximal
- RC3H2: ENCODE-proximal
- STAT3: CollecTRI, TRRUST; PMID 11163768
- TAB3: ENCODE-proximal
- ERGIC2: ENCODE-proximal
- RPL13A: ENCODE-proximal
- ETFA (electron transfer flavoprotein subunit alpha): ENCODE-proximal
- CDH3: CollecTRI, TRRUST; PMID 19882246, 22120723
- CAND1 (cullin associated and neddylation dissociated 1): ENCODE-proximal
- NRBF2: ENCODE-proximal
